Multiple Roles of Glucose-6-Phosphate Dehydrogenase in Tumorigenesis and Cancer Chemoresistance
The Multiple Roles of Glucose-6-Phosphate Dehydrogenase in Tumorigenesis and Cancer Chemoresistance. Jiaqi Song, et al. Life (Basel). 2022 Feb;12(2):271. PMC8875868, F7

PPP pathway and the relationship between G6PD, NADPH and GSH. Elliptical shape represents a protein. Square shape represents a chemical. GR is glutathione reductase, which can transform NADPH and GSSG into NADP + and GSH. Downregulation of PRMT6 enhances G6PD expression and promotes drug resistance.

Automatic matches of the figure's words to Homo sapiens gene names (unchecked): NDP, PRMT6, G6PD, GSTP1
Automatic matches of the figure's words to Mus musculus gene names (unchecked): Ndp, Prmt6, Gstp1
